(S)-3-Hydroxybutanoate (cpd02042) in ModelSEED biochemistry

formula C4H7O3, charge -1, mass 103.0; SMILES C[C@H](O)CC(=O)[O-]; InChIKey WHBMMWSBFZVSSR-VKHMYHEASA-M

Synonyms: (3S)-3-hydroxybutanoate; (S)-3-hydroxybutanoic acid; (S)-3-hydroxybutyric acid; (S)-hydroxybutanoate; (S)-3HB; L-(+)-2-methylhydracrylate; S3HB

KEGG C03197; MetaCyc CPD-1843; ChEBI 11047

Formed in:
- H2O + (S)-3-Hydroxybutyryl-CoA => CoA + H+ + (S)-3-Hydroxybutanoate (rxn46831)
Consumed in:
- 2-Oxoglutarate + (S)-3-Hydroxybutanoate <=> Acetoacetate + (R)-2-Hydroxyglutarate (rxn02306, EC 1.1.99.24)